MNXR202517: reaction in the MetaNetX namespace

Reaction: reduced [NADPH--hemoprotein reductase] + dodecan-1-ol + O2 = oxidized [NADPH--hemoprotein reductase] + 1,9-dodecanediol + H2O
Not balanced or not checked.
Compounds:
- reduced [NADPH--hemoprotein reductase] (MNXM1090405; rheaG:11964)
- dodecan-1-ol (MNXM11431; chebi:28878), C12H26O, charge 0, SMILES CCCCCCCCCCCCO
- O2 (MNXM735438; chebi:15379), O2, charge 0, SMILES O=O
- oxidized [NADPH--hemoprotein reductase] (MNXM1090406; rheaG:11965)
- 1,9-dodecanediol (MNXM1379551; chebi:195446), C12H26O2, charge 0, SMILES CCCC(O)CCCCCCCCO
- H2O (WATER; mnx:WATER), H2O, charge 0, SMILES [H]O[H]

The same reaction in each source database:
- Rhea 76783: dodecan-1-ol + reduced [NADPH--hemoprotein reductase] + O2 = 1,9-dodecanediol + oxidized [NADPH--hemoprotein reductase] + H2O + H(+)
